FMRFamide-related peptides (gene NPVF, UniProt Q9HCQ7, HMDBP08164, locus 7p21-p15); also called Neuropeptide NPSF, Neuropeptide NPVF, Neuropeptide RFRP-1, Neuropeptide RFRP-2, Neuropeptide RFRP-3, Neuropeptide VF

Organism: Homo sapiens
Location: Secreted
General function: Involved in G-protein coupled receptor activity
Specific function: Neuropeptides NPSF and NPVF efficiently inhibit forskolin-induced production of cAMP, but RFRP-2 shows no inhibitory activity. Neuropeptide NPSF induces secretion of prolactin in rats. Neuropeptide NPVF blocks morphine-induced analgesia

Associated metabolites:
Cyclic AMP

References:
PMID 12690205, PMID 12853948, PMID 11025660, PMID 11951088, PMID 11481330